Fur regulon
Glaciecola sp. HTCC2999, RegPrecise 3

Biological process: Iron homeostasis
Effector: Iron ion, (Fe2+)
Regulator family: FUR
Regulator locus tag: GHTCC_010100006492
Regulog: Fur - Alteromonadales
Regulator type: Transcription factor
Regulation mode: repressor (activator)
Size: 6 genes in 4 operons
Method: comparative genomics reconstruction; positions are relative to the first gene's start codon

Regulated operons:
- fbpA-fbpB-fbpC. Site: TATTGAGAATTATTCTCAATA at -61 (score 5.8). Genes: fbpA (GHTCC_010100005814): Ferric iron ABC transporter, iron-binding protein; fbpB (GHTCC_010100005809): Ferric iron ABC transporter, permease protein; fbpC (GHTCC_010100005804): Ferric iron ABC transporter, ATP-binding protein.
- fecA. Site: AATTGAGATTGATTCTCATTT at -85 (score 5.9). Genes: fecA (GHTCC_010100005799): TonB-dependent receptor; Outer membrane receptor for ferrienterochelin and colicins.
- ahpCB. Site: TAATAATAATAGTTCTCATTT at -171 (score 5.9). Genes: ahpCB (GHTCC_010100007527): Alkyl hydroperoxide reductase protein C (EC 1.6.4.-).
- bfd. Site: AAATGAGAACTATTATTATTA at -46 (score 5.9). Genes: bfd (GHTCC_010100007522): Bacterioferritin-associated ferredoxin.
